Automatic matches of the figure's words to Homo sapiens gene names (unchecked): ARNT, SETD2, HIF1A

Caption: The interplay among hypoxia, ROS and radiation, and strategies to overcome hypoxic radioresistance. Radiotherapy kills cancer cells by causing DNA damage via generation of reactive oxygen species (ROS). However, under hypoxic condition, hypoxia induces HIF-1α accumulation by (1) prevention of protein degradation, or (2) upregulation of gene expression via ROS mediated pathways. As a result of increased HIF-1α, HIF-1 is activated and regulates more than a hundred of genes, conferring radioresistance by acting upon multiple mechanisms at different levels. For example, HIF-1 enhances expression of genes implicated in antioxidant defense systems, resulting in increased capacity to buffer ROS and radioresistance. In addition, hypoxia and radiation induced ROS could trigger a feedback loop that is in favor of generation of antioxidant. To counteract hypoxic radioresistance, historically, hyperbaric oxygen, and oxygen mimetic radiosensitizers have been explored, but failed in implementing in clinical practice due to their inconvenient application or side effects. Given ROS are the primary effector molecules of radiation, and hypoxic tumor cells strongly dependent on antioxidant defense systems to sustain ROS homeostasis, exposure of ROS insults to hypoxic tumor cells or perturbation of ROS adaptation pathway may lead to selective cytotoxicity and radiosensitization. In respect of this, approaches such as inhibition of HIF-1, suppression of antioxidant enzymes, and NO donors are under active investigation. The radiosensitizing approaches are indicated in red frames.
Paper: Hypoxic Radioresistance: Can ROS Be the Key to Overcome It?. Hui Wang, et al. Cancers (Basel). 2019 Jan;11(1):112. PMC6357097, F3
Pathway figure: The interplay among hypoxia, ROS and radiation, and strategies to overcome hypoxic radioresistance
